Subunit: PLG
Organism: Homo sapiens

Complexes listed under this subunit:
PLG x2 [PDB; PDB:7ths, PDB:9azk, PDB:4dur, PDB:8f7v, PDB:1cea, PDB:7uah, PDB:5hpg, PDB:1pmk]